CBSS-354.1.peg.876

Functional roles, each with the reactions it catalyses.

Adenylosuccinate lyase (EC 4.3.2.2)
  Adenylosuccinate <=> AMP + Fumarate (rxn00800)
  SAICAR <=> Fumarate + AICAR (rxn03136)
tRNA (5-methylaminomethyl-2-thiouridylate)-methyltransferase (EC 2.1.1.61)
  (nothing) <=> RNA transcription (rxn13784)

Class: Clustering-based subsystems > A cluster perhaps related to purine metabolism